Systems biology analysis of human genomes points to key pathways conferring spina bifida risk
Systems biology analysis of human genomes points to key pathways conferring spina bifida risk. Vanessa Aguiar-Pulido, et al. Proc Natl Acad Sci U S A. 2021 Dec 21;118(51):e2106844118. PMC8713748, F2

The genes with the greatest potential to discriminate between SB cases and non-SB controls and their relationships in pathways. (A) The genes with high discriminatory potential to distinguish SB cases and controls significantly enrich an early progenitor class, gene coexpression module identified in a transcriptome WGCNA study of midgestation human cortex (). The modules most highly enriched in rare variants found in individuals with developmental delay (DD, neuronal regulation module) or autism spectrum disorder (ASD, neuronal regulation and neurobehavior modules) (Walker et al.) are distinct from SB (this study, early neural progenitor proliferation module). (B) The pathways related to immunity are enriched with genes that contain LGD mutations in SB cases and impact the interferon arm of the HSV-1 pathway. (C) SB risk genes affect cytoskeletal regulation. The genes enriched with LGD variants in SB cases disrupt RhoGDI signaling and actin-myosin components of the cytoskeleton. Red stars in B and C indicate LGD-enriched genes.

Possible Homo sapiens genes, matched automatically to the figure's text: CGAS, SOCS3, TYK2, JAK1, JAK2, ROCK1, ELF2, STAT1, STAT2, IRF9, RHO, PML, BST2
